MNXR180678: phytoene desaturase (2)

Reaction: all-trans-phytofluene + oxidized plastoquinone = reduced plastoquinone + zeta-Carotene
Not balanced or not checked.
Compounds:
- all-trans-phytofluene (MNXM1364456; chebi:28129), C40H62, charge 0, SMILES CC(C)=CCC/C(C)=C/CC/C(C)=C/C=C/C(C)=C/C=C/C=C(\C)CC/C=C(\C)CC/C=C(\C)CCC=C(C)C
- oxidized plastoquinone (MNXM588579; seedM:cpd30517)
- reduced plastoquinone (MNXM681088; seedM:cpd30519)
- zeta-Carotene (MNXM726186; seedM:cpd29834)

The same reaction in each source database:
- ModelSEED rxn34651 (phytoene desaturase (2); R_PDS2): Phytofluene + oxidized plastoquinone = zeta-Carotene + reduced plastoquinone
